Organism: Escherichia coli O127:H6 (strain E2348/69 / EPEC)

Sub-pathway: 1-deoxy-D-xylulose 5-phosphate from D-glyceraldehyde 3-phosphate and pyruvate
Step 1 of 1: 1-deoxy-D-xylulose-5-phosphate synthase, gene dxs (E2348C_0355), UniProt B7UJP3, EC 2.2.1.7
  D-glyceraldehyde 3-phosphate + pyruvate + H(+) = 1-deoxy-D-xylulose 5-phosphate + CO2 [RHEA:12605]
  Cofactors: Mg(2+), thiamine diphosphate
  Evidence for the pathway: by sequence model

Pathway: 1-deoxy-D-xylulose 5-phosphate biosynthesis (metabolic intermediate biosynthesis) in Escherichia coli O127:H6 (strain E2348/69 / EPEC).
